curdlan
Homo sapiens, Comparative Toxicogenomics Database, MeSH C038459

Curdlan results in decreased expression of mRNA:
- CLEC7A, TLR2, TLR4 (PMID 21329777)

Curdlan results in increased secretion of protein:
- IL10, IL6, TNF (PMID 21329777)

Interactions in context:
- curdlan inhibits the reaction [Lipopolysaccharides results in decreased expression of CLEC7A mRNA] (PMID 21329777)
- curdlan inhibits the reaction [Lipopolysaccharides results in increased secretion of IL10 protein] (PMID 21329777)
- curdlan inhibits the reaction [Lipopolysaccharides results in increased secretion of IL6 protein] (PMID 21329777)
- curdlan inhibits the reaction [Lipopolysaccharides results in decreased expression of TLR2 mRNA] (PMID 21329777)
- curdlan inhibits the reaction [Lipopolysaccharides results in decreased expression of TLR4 mRNA] (PMID 21329777)
- curdlan affects the reaction [Lipopolysaccharides results in increased secretion of TNF protein] (PMID 21329777)
